# SLC6A13
Organism: Homo sapiens
Protein name: Sodium- and chloride-dependent GABA transporter 2

Ligands in cell-cell communication lists:
- gamma-Aminobutyric acid: listed by MEBOCOST; metabolite transporter